Phosphoribosylformylglycinamidine synthase subunit PurL (gene PURL, UniProt B9EAY8, HMDBP13457); also called FGAM synthase, Formylglycinamide ribonucleotide amidotransferase subunit II, Glutamine amidotransferase PurL, Phosphoribosylformylglycinamidine synthase subunit II, FGAR amidotransferase II, FGAR-AT II

Organism: Macrococcoides caseolyticum JCSC5402
EC: 6.3.5.3
Specific function: Part of the phosphoribosylformylglycinamidine synthase complex involved in the purines biosynthetic pathway. Catalyzes the ATP-dependent conversion of formylglycinamide ribonucleotide (FGAR) and glutamine to yield formylglycinamidine ribonucleotide (FGAM) and glutamate. The FGAM synthase complex is composed of three subunits. PurQ produces an ammonia molecule by converting glutamine to glutamate. PurL transfers the ammonia molecule to FGAR to form FGAM in an ATP-dependent manner. PurS interacts with PurQ and PurL and is thought to assist in the transfer of the ammonia molecule from PurQ to PurL.
Domains: AIRS (PF00586), AIRS_C (PF02769), FGAR-AT_linker (PF18072)

Associated metabolites:
Acetamidine

Pathways:
Biosynthesis of secondary metabolites (map01110); IMP biosynthesis via de novo pathway; Purine metabolism (map00230)

Gene Ontology:
Biological process: 'de novo' IMP biosynthetic process
Cellular component: cytoplasm
Molecular function: magnesium ion binding; ATP binding; phosphoribosylformylglycinamidine synthase activity

References:
PMID 19074389